Ortholog: mucolipin 2
KEGG ortholog K04993
Symbol: MCOLN2, TRPML2

Pathways:
* Calcium signaling pathway (map04020)
* Lysosome (map04142)

Functional classification:
* KEGG Orthology (KO) > Brite Hierarchies > Protein families: signaling and cellular processes > Ion channels
* Ion channels > Voltage-gated cation channels > Transient receptor potential channel (TRP)

Genes in model organisms:
* Homo sapiens (human): MCOLN2
* Mus musculus (house mouse): Mcoln2
* Rattus norvegicus (rat): Mcoln2
* Danio rerio (zebrafish): mcoln2

Cross-references:
* GO: 0005262
* TC: 1.A.5.3.3

References:
* Di Palma F et al. Mutations in Mcoln3 associated with deafness and pigmentation defects in varitint-waddler (Va) mice. Proc Natl Acad Sci U S A 99:14994-9 (2002) doi:10.1073/pnas.222425399
